Regulated entity: HIC1
Type: protein
Organism: Homo sapiens
Identifier: Q14526
Protein name: Hypermethylated in cancer 1 protein

Curated causal relations that act on it:
1. E2F1 (Transcription factor E2F1) increases the expression of HIC1 by transcriptional regulation (indirect).
  Evidence (PMID 19491197; Homo sapiens): expression of E2F1 in the p53(-/-) hepatocellular carcinoma cell line Hep3B led to an increase of endogenous HIC1 mRNA, although bisulfite genomic sequencing of the HIC1 promoter revealed that the region bearing the two E2F1 binding sites is hypermethylated. In addition, endogenous E2F1 induced by etoposide treatment bound to the HIC1 promoter. Moreover, inhibition of E2F1 strongly reduced the expression of etoposide-induced HIC1.